ENOX1 (ecto-NOX disulfide-thiol exchanger 1)
Signalling relations curated in SPIKE. Organism: Homo sapiens.

Interacts with: NIF3L1 (Y2H) [PMID 16189514]; EEF1G (Y2H) [PMID 16169070]; LNX1 (Y2H) [PMID 16189514]; ENOX2 (Y2H) [PMID 16189514]; SULT1E1 (Y2H) [PMID 16189514]; ZBTB16 (Y2H) [PMID 16189514]; ITGB3BP (Y2H) [PMID 16169070]; EIF6 (Y2H) [PMID 16169070]